Participants:
- (5S)-hydroxy-(6E,8Z,11Z,14Z)-eicosatetraenoate [5(S)-HETE(1−)]: CHEBI:90632; formula C20H31O3, charge -1; SMILES CCCCC/C=C\C/C=C\C/C=C\C=C\[C@@H](O)CCCC(=O)[O-]
- O2 [dioxygen]: CHEBI:15379; formula O2, charge 0; SMILES O=O
- (5S)-hydroxy-(15S)-hydroperoxy-(6E,8Z,11Z,13E)-eicosatetraenoate [(5S)-hydroxy-(15S)-hydroperoxy-(6E,8Z,11Z,13E)-icosatetraenoate]: CHEBI:137546; formula C20H31O5, charge -1; SMILES CCCCC[C@@H](/C=C/C=C\C/C=C\C=C\[C@@H](O)CCCC(=O)[O-])OO
Reaction SMILES (left to right): CCCCC/C=C\C/C=C\C/C=C\C=C\[C@@H](O)CCCC(=O)[O-].O=O>>CCCCC[C@@H](/C=C/C=C\C/C=C\C=C\[C@@H](O)CCCC(=O)[O-])OO
Status: approved, chemically balanced.

Enzymes curated in Swiss-Prot (2 proteins, 2 organisms):
- Homo sapiens (Human): ALOX15B, Polyunsaturated fatty acid lipoxygenase ALOX15B (O15296; physiological direction left-to-right; experimental; PMID:27145229)
- Rattus norvegicus (Rat): Alox15b, Polyunsaturated fatty acid lipoxygenase ALOX15B (Q8K4F2; physiological direction left-to-right; by similarity)

Literature: PMID:27145229

These participants make up RHEA:53660: (5S)-hydroxy-(6E,8Z,11Z,14Z)-eicosatetraenoate + O2 = (5S)-hydroxy-(15S)-hydroperoxy-(6E,8Z,11Z,13E)-eicosatetraenoate
